3-[6-(Carboxymethylene)cyclohexa-2,4-dien-1-ylidene]-2-oxopropanate (cpd14933) in ModelSEED biochemistry

formula C11H6O5, charge -2, mass 218.0; SMILES O=C([O-])/C=c1/cccc/c1=C\C(=O)C(=O)[O-]; InChIKey BAPSHYICOLNVCF-YMBWGVAGSA-L

KEGG C16214

Formed in:
- 1,2-Dihydrophthalic acid => 3-[6-(Carboxymethylene)cyclohexa-2,4-dien-1-ylidene]-2-oxopropanate (rxn07504)
- O2 + 3-Hydroxy-2-naphthoate => H+ + 3-[6-(Carboxymethylene)cyclohexa-2,4-dien-1-ylidene]-2-oxopropanate (rxn07505, EC 1.13.11.-)